Organism: Homo sapiens
Source: CORUM
Cell line: HEK293 cells
Purification: anti tag coimmunoprecipitation
Reference: PMID 10983978

Subunits (6):
- NUCLEOLIN (nucleolin multifunctional protein): Nucleolin
- PPARGC1A (PPARG coactivator 1 alpha): Peroxisome proliferator-activated receptor gamma coactivator 1-alpha
- CDK9 (cyclin dependent kinase 9): Cyclin-dependent kinase 9
- CPSF2 (cleavage and polyadenylation specific factor 2): Cleavage and polyadenylation specificity factor subunit 2
- POLR2A (RNA polymerase II subunit A): DNA-directed RNA polymerase II subunit RPB1
- CCNT1 (cyclin T1): Cyclin-T1

Complex: CCNT1-CDK9-CPSF2-NCL-POLR2A-PPARGC1A complex
The authors demonstrate that PGC-1 is part of both the preinitiation and elongation Pol II complexes, and association with the elongation form of Pol II depends on the C-terminal domain of PGC-1.
Synonyms: POLR2A-CCNT1-CDK9-NCL-LEM6-CPSF2 complex
Functions: mRNA splicing, via spliceosome; nucleic acid binding; nucleus; regulation of DNA-templated transcription; mRNA processing; protein phosphorylation
